Text mining of the figure suggests these Homo sapiens genes: LPL, CD36, ACY1, CAT, SIRT1

Caption: Heart failure involves alterations in multiple metabolic pathways that can alter mitochondrial ATP production and substrate utilization, and ultimately myocardial energy reserve and efficiency. Obesity, which is very common in patients with heart failure with preserved ejection fraction (HFpEF), induces systemic fatty acid oversupply from adipose tissue that is re-routed to peripheral organs, including the heart. Mismatch between cardiac fatty acid uptake and fatty acid β-oxidation (FAO) leads to intramyocardial accumulation of diglycerides and ceramides, uncoupling their oxidative phosphorylation. Hypoxia facilitates the metabolic shift towards glycolysis with a subsequent increase in lactate and pyruvate accumulation owing to impaired activity of pyruvate dehydrogenase (PDH). A compensatory increase in anaplerosis diverts the products of the glycolysis towards the hexosamine biosynthetic pathway and the pentose phosphate pathway. Several metabolism-modulating pharmaceuticals are being examined in HFpEF, as in other forms of heart failure. Ranolazine is a partial inhibitor of FAO, which reciprocally increases glucose oxidation and PDH activity. Etomoxir inhibits carnitine palmitoyl transferase 1 (CPT1), which controls the access of long-chain fatty acids (LCFAs) to the mitochondria for FAO. Elamipretide selectively targets the electron transport chain to increase energy efficiency. ACC, acetyl-CoA carboxylase; ACS, acetyl-CoA synthetase; AMPK, AMP-activated protein kinase; CAT, carnitine acyltransferase; CD36, fatty acid translocase; Cr, creatine; DAG, diacylglycerol; GLUT, glucose transporter; LDH, lactate dehydrogenase; LPL; lipoprotein lipase, mCK, muscle creatine kinase; PCr, phosphocreatine; PDK, pyruvate dehydrogenase kinase; PGC1α, peroxisome proliferator-activated receptor-γ coactivator 1α; Pi, inorganic phosphate; PPARα, peroxisome proliferator-activated receptor-α; SIRT1, NAD-dependent protein deacetylase sirtuin 1; TAG, triacylglycerol; TCA, tricarboxylic acid; TG, triglyceride; VLDL, very low density lipoprotein.
Paper: Cellular and molecular pathobiology of heart failure with preserved ejection fraction. Sumita Mishra, et al. Nat Rev Cardiol. ;18(6):400-423. PMC8574228, F5
Pathway figure: Metabolic flexibility and HFpEF
